ZNF529
Organism: Homo sapiens
Identifier: Q6P280
Protein name: Zinc finger protein 529

Regulation collected from pathway and interaction resources:
1. Transcription factors without a cited paper, each regulates transcription of ZNF529: STAT1 [HOCOMOCO, JASPAR, KEGG, PAZAR, DoRothEA confidence A]

Intercellular roles and location: intracellular